Caption: Microvesicles (MVs) test as a screening tool visionary pathway. CRC: colorectal cancer. GI: gastrointestinal
Paper: The role of microvesicles as biomarkers in the screening of colorectal neoplasm. Mohammad M. R. Eddama, et al. Cancer Med. 2022 Aug;11(15):2957-2968. PMC9359869, F3
Pathway figure: Microvesicles as biomarkers in the screening of colorectal neoplasm
